araR regulon
Bacillus subtilis 168, CoryneRegNet 7

Regulator gene: BSU_33970, transcriptional repressor of the ara regulon (LacI family)

Targets (4):
- abnA (BSU_28810), arabinan-endo-1,5-alpha-L-arabinase: site CTATTTTTTTGTCTGTACAAATTACAGCA, experimental (DBTBS), PMID 14973026
Operon starting at BSU_28800
  - araA (BSU_28800), L-arabinose isomerase: site TAAAATTGTTCGTACAAAATATTT and CATTAGTACGTATCTTTTGTA, experimental (DBTBS), PMID 9045819, 10417639
- araE (BSU_33960), arabinose-related compounds permease: site ATATTTGTACGTACTAATTA and TAATATAAGTACGTACAATTGAAGG, experimental (DBTBS), PMID 9401028, 10417639
- araR (BSU_33970), transcriptional repressor of the ara regulon (LacI family): site AAATTTGTCCGTATACATTT, experimental (DBTBS), PMID 9045819, 10417639
